Organism: Homo sapiens

## Subunits
Interleukin-6 receptor subunit beta (IL6ST, UniProt P40189). Signal-transducing molecule. The receptor systems for IL6, LIF, OSM, CNTF, IL11, CTF1 and BSF3 can utilize gp130 for initiating signal transmission. Binds to IL6/IL6R (alpha chain) complex, resulting in the formation of high-affinity IL6 binding sites, and transduces the signal. Does not bind IL6. May have a role in embryonic development (By similarity). The type I OSM receptor is capable of transducing OSM-specific signaling events.
Tyrosine-protein kinase JAK1 (JAK1, UniProt P23458), EC 2.7.10.2. Tyrosine kinase of the non-receptor type, involved in the IFN-alpha/beta/gamma signal pathway. Kinase partner for the interleukin (IL)-2 receptor
LIM domain transcription factor LMO4 (LMO4, UniProt P61968). Probable transcriptional factor.
Tyrosine-protein phosphatase non-receptor type 11 (PTPN11, UniProt Q06124), EC 3.1.3.48. Acts downstream of various receptor and cytoplasmic protein tyrosine kinases to participate in the signal transduction from the cell surface to the nucleus. Dephosphorylates ROCK2 at Tyr-722 resulting in stimulatation of its RhoA binding activity.
Suppressor of cytokine signaling 3 (SOCS3, UniProt O14543). SOCS family proteins form part of a classical negative feedback system that regulates cytokine signal transduction. SOCS3 is involved in negative regulation of cytokines that signal through the JAK/STAT pathway. Inhibits cytokine signal transduction by binding to tyrosine kinase receptors including gp130, LIF, erythropoietin, insulin, IL12, GCSF and leptin receptors. Binding to JAK2 inhibits its kinase activity. Suppresses fetal liver erythropoiesis. Regulates onset and maintenance of allergic responses mediated by T-helper type 2 cells. Regulates IL-6 signaling in vivo (By similarity). Probable substrate recognition component of a SCF-like ECS (Elongin BC-CUL2/5-SOCS-box protein) E3 ubiquitin-protein ligase complex which mediates the ubiquitination and subsequent proteasomal degradation of target proteins. Seems to recognize IL6ST (By similarity).

Enzyme or complex: LMO4-gp130 complex